PKMTs methylate histone lysines

Organism: Homo sapiens
Source: Reactome R-HSA-3214841

Part of: Chromatin modifying enzymes

Lysine methyltransferases (KMTs) and arginine methyltransferases (RMTs) have a common mechanism of catalysis. Both families transfer a methyl group from a common donor, S-adenosyl-L-methionine (SAM), to the nitrogen atom on the epsilon-amino group of lysine or arginine (Smith & Denu 2009) using a bimolecular nucleophillic substitution (SN2) methyl transfer mechanism (Smith & Denu 2009, Zhang & Bruice 2008). All human KMTs except DOT1L (KMT4) (Feng et al. 2002, van Leeuwen et al. 2002, Lacoste et al. 2002) have a ~130 amino acid catalytic domain referred to as the SET domain (Del Rizzo & Trievel 2011, Dillon et al. 2005, Herz et al. 2013).
Some KMTs selectively methylate a particular lysine residue on a specific histone type. The extent of this methylation (mono-, di- or tri-methylation) also can be stringent (Herz et al. 2013, Copeland et al. 2009). Many KMTs also have non-histone substrates (Herz et al 2013), which are not discussed in this module.
The coordinates of post-translational modifications represented and described here follow UniProt standard practice whereby coordinates refer to the translated protein before any processing. Histone literature typically refers to specific residues by numbers which are determined after the initiating methionine has been removed. Therefore the coordinates of post-translated residues in the Reactome database and described here are frequently +1 when compared to the histone literature.
SET domain-containing proteins are classified in one of 7 families (Dillon et al. 2005). First to be discovered were the SUV39 family named after founding member SUV39H1 (KMT1A), which selectively methylates lysine-10 of histone H3 (H3K9) (Rea et al. 2000). Family member EHMT2 (KMT1C, G9A) is the predominant H3K9 methyltransferase in mammals (Tachibana et al. 2002). SETDB1 (KMT1E, ESET) also predominantly methylates H3K9, most effectively when complexed with ATF7IP (MCAF, hAM) (Wang et al. 2003).
SETD2 (KMT3A, HYPB), a member of the SET2 family, specifically methylates histone H3 lysine-37 (H3K36) (Sun et al. 2005). WHSC1 (KMT3G, NSD2, MMSET) a member of the same family, targets H3K36 when provided with nucleosome substrates but also can methylate histone H4 lysine-45 when octameric native or recombinant nucleosome substrates are provided (Li et al. 2009); dimethylation of histone H3 at lysine-37 (H3K36me2) is thought to be the principal chromatin-regulatory activity of WHSC1 (Kuo et al. 2011). Relatives NSD1 (KMT3B) and WHSC1L1 (KMT3F, NSD3) also methylate nucleosomal H3K36. NSD1 is active on unmethylated or a mimetic monomethylated H3K36, but not di- or trimethylated H3K36 mimetics (Li et al. 2009). Human SETD7 (KMT7, SET7/9), not classified within the 7 SET-domain containing families, mono-methylates lysine-5 of histone H3 (H3K4) (Xiao et al. 2003).
References, PMID: 19721445, 19808676, 10949293, 21847010, 22099308, 18603028, 12097318, 16086857, 16118227, 12086673, 18391193, 12540855, 24148750, 11893494, 14536086, 12123582, 12130538

Steps, following the curated links (steps without a link are placed after those that make their inputs):

Reaction 1: SETD3, SETD7, WHSC1L1, Core MLL complex methylate lysine-5 of histone H3
Tri-methylation of lysine-5 of histone H3 (H3K4) has been linked to transcriptional activation in a variety of eukaryotic species (Ruthenberg et al. 2007). Several H3K4 methyltransferases have been identified in mammals, predominantly members of the Mixed Lineage Leukemia (MLL) protein family. Five of these, KMT2A (MML1), KMT2D (MLL2), KMT2C (MLL3), KMT2B (MLL4) and SETD1A (KMT2F) have been shown to display H3K4 mono-, di- and tri-methyltransferase activity (Milne et al. 2002, Hughes et al. 2004, Cho et al. 2007, Wysocka et al. 2003). KMT2G (SETD1B) is believed to have similar activity on the basis of sequence homology (Ruthenberg et al. 2007). MLLs are a component of large multiprotein complexes that also include WDR5, RBBP5, ASH2 and DPY30, assembled to form the core MLL complex (Nakamura et al. 2002, Hughes et al. 2004, Dou et al. 2006, Tremblay et al. 2014). The WD40 domain of WDR5 recognizes and binds the histone H3 N-terminus, presenting the lysine-4 side chain for methylation by one of the catalytically active MLL family (Couture et al. 2006, Ruthenburg et al. 2006). Histone H3 recognition by WDR5 is regulated by the methylation state of adjacent arginine (H3R2) residue. H3R2 methylation abolishes WDR5 interaction with the H3 histone tail (Couture et al. 2006); H3K4 di-/trimethylation and H3R2 methylation have an inverse relationship (Guccione et al. 2006).
SETD7 (KMT7, SET9, SET7/9) is an H3K4 mono-methytransferase (Wang et al. 2001, Xiao et al. 2003, Hu & Zhang 2006) that can also methylate a wide range of non-histone proteins (Dhayalan et al. 2011). SETD3 can mono- and di-methylate H3K4 and H3K36 (Eom et al. 2011).
Inputs: SAM + Replicative histone H3
Outputs: SAH + MeK5-histone H3
Compartment: nucleoplasm
Catalyst: SETD3, SETD7, WHSC1L1, Core MLL complex, histone H3 methyltransferase activity
Where:
  SAM = S-adenosyl-L-methionine zwitterion
  Replicative histone H3 = any of HIST1H3A (H3C1), HIST2H3A (H3C15)
  SAH = S-adenosyl-L-homocysteine zwitterion
  MeK5-histone H3 = any of Me1K5-H3C1, Me1K5-HIST2H3A (H3C15)
  Me1K5-H3C1: with N6-methyl-L-lysine at 5
  Me1K5-HIST2H3A (H3C15): with N6-methyl-L-lysine at 5
  SETD3, SETD7, WHSC1L1, Core MLL complex = any of SETD3, SETD7, NSD3, Core MLL complex
  Core MLL complex = any of MLL1 complex, MLL2 complex, MLL3 complex, MLL4 complex, SET1A complex, SET1B complex
  MLL1 complex = complex of WRAD complex, KMT2A dimer
  WRAD complex = complex of ASH2L, RBBP5, DPY30, WDR5
  KMT2A dimer = complex of KMT2A(1-2718), KMT2A(2719-3969)
  MLL2 complex = complex of MLL2 dimer, WRAD complex
  MLL2 dimer = complex of KMT2B(2-2062), KMT2B(2063-2715)
  MLL3 complex = complex of KMT2C, WRAD complex
  MLL4 complex = complex of KMT2D, WRAD complex
  SET1A complex = complex of WRAD complex, SETD1A
  SET1B complex = complex of SETD1B, WRAD complex
References, PMID: 12453418, 16829960, 11779497, 16878130, 17021013, 14992727, 16433545, 21276944, 16682010, 12540855, 12453419, 21832073, 25456412, 17500065, 12670868, 16829959, 16767079, 17218268, 17707229
Follows, from another pathway: Formation of the MLL1 complex (in Formation of WDR5-containing histone-modifying complexes); Formation of the MLL2 complex (in Formation of WDR5-containing histone-modifying complexes); Formation of the MLL3 complex (in Formation of WDR5-containing histone-modifying complexes); Formation of the MLL4 complex (in Formation of WDR5-containing histone-modifying complexes); Formation of the SET1A complex (in Formation of WDR5-containing histone-modifying complexes); Formation of the SET1B complex (in Formation of WDR5-containing histone-modifying complexes)
Followed by: step 2

Reaction 2: WHSC1L1, Core MLL complex, SMYD3 methylate MeK5-histone H3
Trimethylation of lysine-5 of histone H3 (H3K4) has been linked to transcriptional activation in a variety of eukaryotic species (Ruthenberg et al. 2007). Several H3K4 methyltransferases have been identified in mammals, predominantly members of the Mixed Lineage Leukemia (MLL) protein family. Five of these, KMT2A (MML1), KMT2D (MLL2), KMT2C (MLL3), KMT2B (MLL4) and SETD1A (KMT2F) have been shown to display H3K4 mono-, di- and tri-methyltransferase activity (Milne et al. 2002, Hughes et al. 2004, Cho et al. 2007, Wysocka et al. 2003). KMT2G (SETD1B) is believed to have similar activity on the basis of sequence homology (Ruthenberg et al. 2007). MLLs are a component of large multiprotein complexes that also include WDR5, RBBP5, ASH2 and DPY30, assembled to form the core MLL complex (Nakamura et al. 2002, Hughes et al. 2004, Dou et al. 2006, Tremblay et al. 2014). The WD40 domain of WDR5 recognizes and binds the histone H3 N-terminus, presenting the lysine-4 side chain for methylation by one of the catalytically active MLL family (Couture et al. 2006, Ruthenburg et al. 2006). Histone H3 recognition by WDR5 is regulated by the methylation state of the adjacent arginine (H3R2) residue. H3R2 methylation abolishes WDR5 interaction with the H3 histone tail (Couture et al. 2006); H3K4 di-/trimethylation and H3R2 methylation have an inverse relationship (Guccione et al. 2006).
WHSC1L1 (KMT3F, WHISTLE), SMYD3 (KMT3E) and SETD3 are able to di-methylate H3K4 (Kim et al. 2006, Hamamoto et al. 2004, Eom et al. 2011).
Inputs: SAM + MeK5-histone H3
Outputs: SAH + Me2K5-histone H3
Compartment: nucleoplasm
Catalyst: WHSC1L1, Core MLL complex, SMYD3, SETD3, histone H3 methyltransferase activity
Where:
  Me2K5-histone H3 = any of Me2K5-HIST1H3A (H3C1), Me2K5-HIST2H3A (H3C15)
  Me2K5-HIST1H3A (H3C1): with N6,N6-dimethyl-L-lysine at 5
  Me2K5-HIST2H3A (H3C15): with N6,N6-dimethyl-L-lysine at 5
  WHSC1L1, Core MLL complex, SMYD3, SETD3 = any of NSD3, Core MLL complex, SMYD3, SETD3
References, PMID: 12453418, 16829960, 16878130, 17021013, 15235609, 14992727, 16199523, 16682010, 12453419, 21832073, 25456412, 17500065, 12670868, 16829959, 16767079, 17218268, 17707229
Follows, from another pathway: Formation of the MLL1 complex (in Formation of WDR5-containing histone-modifying complexes); Formation of the MLL2 complex (in Formation of WDR5-containing histone-modifying complexes); Formation of the MLL3 complex (in Formation of WDR5-containing histone-modifying complexes); Formation of the MLL4 complex (in Formation of WDR5-containing histone-modifying complexes); Formation of the SET1A complex (in Formation of WDR5-containing histone-modifying complexes); Formation of the SET1B complex (in Formation of WDR5-containing histone-modifying complexes)
Followed by: step 3

Reaction 3: Core MLL complex, SMYD3, PRDM9 methylate Me2K5-histone H3
Trimethylation of lysine-5 of histone H3 (H3K4) has been linked to transcriptional activation in a variety of eukaryotic species (Ruthenberg et al. 2007). Several H3K4 methyltransferases have been identified in mammals, predominantly members of the Mixed Lineage Leukemia (MLL) protein family. Five of these, KMT2A (MML1), KMT2D (MLL2), KMT2C (MLL3), KMT2B (MLL4) and SETD1A (KMT2F) have been shown to display H3K4 mono-, di- and tri-methyltransferase activity (Milne et al. 2002, Hughes et al. 2004, Cho et al. 2007, Wysocka et al. 2003). KMT2G (SETD1B) is believed to have similar activity on the basis of sequence homology (Ruthenberg et al. 2007). MLLs are a component of large multiprotein complexes that also include WDR5, RBBP5, ASH2 and DPY30, assembled to form the core MLL complex (Nakamura et al. 2002, Hughes et al. 2004, Dou et al. 2006, Tremblay et al. 2014). The WD40 domain of WDR5 recognizes and binds the histone H3 N-terminus, presenting the lysine-4 side chain for methylation by one of the catalytically active MLL family (Couture et al. 2006, Ruthenburg et al. 2006). Histone H3 recognition by WDR5 is regulated by the methylation state of the adjacent arginine (H3R2) residue. H3R2 methylation abolishes WDR5 interaction with the H3 histone tail (Couture et al. 2006); H3K4 di-/trimethylation and H3R2 methylation have an inverse relationship (Guccione et al. 2006).
SMYD3 (KMT3E) and PRDM9 (KMT8B) are able to tri-methylate H3K4 (Hamamoto et al. 2004, Hayashi et al. 2005, Koh-Stenta et al. 2014).
Inputs: SAM + Me2K5-histone H3
Outputs: SAH + Me3K5-histone H3
Compartment: nucleoplasm
Catalyst: Core MLL complex, SMYD3, PRDM9, histone H3 methyltransferase activity
Inhibitors (-): Me2aR3-histone H3, MeR3-histone H3
Where:
  Me3K5-histone H3 = any of Me3K5-HIST2H3A (H3C15), Me3K5-HIST1H3A (H3C1)
  Me3K5-HIST2H3A (H3C15): with N6,N6,N6-trimethyl-L-lysine at 5
  Me3K5-HIST1H3A (H3C1): with N6,N6,N6-trimethyl-L-lysine at 5
  Core MLL complex, SMYD3, PRDM9 = any of Core MLL complex, SMYD3, PRDM9
  Me2aR3-histone H3, MeR3-histone H3 = any of MeR3-histone H3, Me2aR3-histone H3
  MeR3-histone H3 = any of Histone H3a (H3C1) {omega-N-methyl-L-arginine at 3}, MeR3-HIST2H3A (H3C15)
  MeR3-HIST2H3A (H3C15): with omega-N-methyl-L-arginine at 3
  Me2aR3-histone H3 = any of Histone H3a (H3C1) {asymmetric dimethyl-L-arginine at 3}, Histone H3.2 (H3C15) {asymmetric dimethyl-L-arginine at 3}
References, PMID: 12453418, 16829960, 16878130, 17021013, 15235609, 24785241, 14992727, 16199523, 12453419, 17500065, 12670868, 16829959, 16767079, 17218268, 17707229, 16292313
Follows, from another pathway: Formation of the MLL1 complex (in Formation of WDR5-containing histone-modifying complexes); Formation of the MLL2 complex (in Formation of WDR5-containing histone-modifying complexes); Formation of the MLL3 complex (in Formation of WDR5-containing histone-modifying complexes); Formation of the MLL4 complex (in Formation of WDR5-containing histone-modifying complexes); Formation of the SET1A complex (in Formation of WDR5-containing histone-modifying complexes); Formation of the SET1B complex (in Formation of WDR5-containing histone-modifying complexes)

Reaction 4: WHSC1, NSD1, SMYD2 methylate lysine-37 of histone H3
Methylation of histone H3 lysine-37 (H3K36) is tightly associated with actively transcribed genes and appears to correspond primarily with coding regions (Wagner & Carpenter 2011).
WHSC1 (KMT3G, NSD2, MMSET), a member of the SET2 family, dimethylates H3K36 when provided with nucleosome substrates (Li et al 2009; Qiao et al. 2011). Dimethylation of histone H3 at lysine-37 (H3K36me2) is thought to be the principal chromatin-regulatory activity of WHSC1 (Kuo et al. 2011), SMYD2 (KMT3C) (Brown et al 2006) and NSD1 (KMT3B) (Li et al. 2009, Qiao et al. 2011).
Inputs: SAM + Replicative histone H3
Outputs: MeK37-histone H3 + SAH
Compartment: nucleoplasm
Catalyst: WHSC1, NSD1, SMYD2, ASH1L, histone H3 methyltransferase activity
Where:
  MeK37-histone H3 = any of Histone H3a (H3C1) {N6-methyl-L-lysine at 37}, MeK37-HIST2H3A (H3C15)
  MeK37-HIST2H3A (H3C15): with N6-methyl-L-lysine at 37
  WHSC1, NSD1, SMYD2, ASH1L = any of NSD2, NSD1, SMYD2, ASH1L
References, PMID: 19808676, 21196496, 22266761, 16805913, 22099308

Reaction 5: WHSC1, NSD1, SMYD2, ASH1L methylate MeK37-histone H3
Methylation of histone H3 lysine-37 (H3K36) is tightly associated with actively transcribed genes and appears to correspond primarily with coding regions (Wagner & Carpenter 2011).
WHSC1 (KMT3G, NSD2, MMSET), a member of the SET2 family, dimethylates H3K36 when provided with nucleosome substrates (Li et al 2009; Qiao et al. 2011). Dimethylation of histone H3 at lysine-37 (H3K36me2) is thought to be the principal chromatin-regulatory activity of WHSC1 (Kuo et al. 2011), SMYD2 (KMT3C) (Brown et al 2006) and NSD1 (KMT3B) (Li et al. 2009, Qiao et al. 2011). ASH1L can perform histone H3 lysine-37 di-methylation (Tanaka et al. 2007, An et al. 2011, Miyazaki et al. 2013, Zhu et al. 2016).
Inputs: MeK37-histone H3 + SAM
Outputs: SAH + Me2K37-histone H3
Compartment: nucleoplasm
Catalyst: WHSC1, NSD1, SMYD2, ASH1L, histone H3 methyltransferase activity
Where:
  Me2K37-histone H3 = any of Me2K37-HIST1H3A (H3C1), Me2K37-HIST2H3A (H3C15)
  Me2K37-HIST1H3A (H3C1): with N6,N6-dimethyl-L-lysine at 37
  Me2K37-HIST2H3A (H3C15): with N6,N6-dimethyl-L-lysine at 37
References, PMID: 17544230, 19808676, 21196496, 22266761, 21239497, 24244179, 16805913, 22099308, 27229316

Reaction 6: SETD2 methylates Me2K37-histone H3
SETD2 (KMT3A) trimethylates lysine-37 of histone H3 (H3K36) (Sun et al. 2005) and is thought to be the sole H3K36 methyltransferase in vivo (Edmunds et al. 2008, Yuan et al. 2009).
Inputs: SAM + Me2K37-histone H3
Outputs: Me3K37-histone H3 + SAH
Compartment: nucleoplasm
Catalyst: SETD2, histone H3 methyltransferase activity
Where:
  Me3K37-histone H3 = any of Me3K37-HIST1H3A (H3C1), Me3K37-HIST2H3A (H3C15)
  Me3K37-HIST1H3A (H3C1): with N6,N6,N6-trimethyl-L-lysine at 37
  Me3K37-HIST2H3A (H3C15): with N6,N6,N6-trimethyl-L-lysine at 37
References, PMID: 18157086, 19332550, 16118227

Reaction 7: EHMT1:EHMT2 methylates lysine-10 of histone H3
EHMT2 (KMT1C, G9A) and EHMT1 (KMT1D, GLP) are the euchromatic histone H3 lysine-10 (H3K9) mono and di-methyltransferases in mammals (Tachibana et al. 2002, Rice et al. 2003, Tachibana et al. 2005). In vivo they exist predominantly as a heteromeric complex together with WIZ, a multi-zinc finger protein, (Ueda et al. 2006) and are responsible for global H3K9 mono- and di-methylation (Shinkai & Tchibana 2011).
Inputs: SAM + Replicative histone H3
Outputs: MeK10-replicative histone H3 + SAH
Compartment: nucleoplasm
Catalyst: GLP:G9a, histone H3 methyltransferase activity
Where:
  MeK10-replicative histone H3 = any of MeK10-HIST1H3A (H3C1), MeK-HIST2H3A (H3C15)
  MeK10-HIST1H3A (H3C1): with N6-methyl-L-lysine at 10
  MeK-HIST2H3A (H3C15): with N6-methyl-L-lysine at 10
  GLP:G9a = complex of EHMT2, EHMT1
References, PMID: 14690610, 15774718, 21498567, 12130538, 16702210

Reaction 8: EHMT1:EHMT2 methylates MeK10-histone H3
EHMT2 (KMT1C, G9A) and EHMT1 (KMT1D, GLP) are the euchromatic histone H3 lysine-10 (H3K9) mono and di-methyltransferases in mammals (Tachibana et al. 2002, Rice et al. 2003, Tachibana et al. 2005). In vivo they exist predominantly as a heteromeric complex together with WIZ, a multi-zinc finger protein, (Ueda et al. 2006) and are responsible for global H3K9 mono- and di-methylation (Shinkai & Tchibana 2011).
Inputs: MeK10-replicative histone H3 + SAM
Outputs: SAH + Me2K10-histone H3
Compartment: nucleoplasm
Catalyst: GLP:G9a, histone H3 methyltransferase activity
Where:
  Me2K10-histone H3 = any of Me2K10-HIST1H3A (H3C1), Me2K10-HIST2H3A (H3C15)
  Me2K10-HIST1H3A (H3C1): with N6,N6-dimethyl-L-lysine at 10
  Me2K10-HIST2H3A (H3C15): with N6,N6-dimethyl-L-lysine at 10
References, PMID: 14690610, 15774718, 21498567, 12130538, 16702210

Reaction 9: PRC2 (EZH2) Core:AEBP2 methylates lysine-28 of histone H3
EZH2 (KMT6, PRC2) is the catalytic subunit of the PRC2 (EZH2) Core complex, which additionally contains EED, SUZ12, AEBP2 and one of RBBP4 or RBBP7. It methylates lysine-28 (H3K27) of histone H3 (Cao et al. 2002, Czermin et al. 2002, Kuzmichev et al. 2002, Muller et al. 2002) leading to transcriptional repression of the affected target gene. It is able to mono-, di- and trimethylate lysine-28 (Cao & Zhang 2004).
Inputs: SAM + Replicative histone H3
Outputs: MeK28-histone H3 + SAH
Compartment: nucleoplasm
Catalyst: PRC2 (EZH2) Core:AEBP2, histone H3 methyltransferase activity (active unit: EZH2)
Where:
  MeK28-histone H3 = any of Histone H3a (H3C1) {N6-methyl-L-lysine at 28}, MeK28-HIST2H3A (H3C15)
  MeK28-HIST2H3A (H3C15): with N6-methyl-L-lysine at 28
  PRC2 (EZH2) Core:AEBP2 = complex of PRC2 (EZH2) Core, AEBP2
  PRC2 (EZH2) Core = complex of EED, EZH2, RBBP4,7, SUZ12
  RBBP4,7 = any of RBBP4, RBBP7
References, PMID: 12408863, 12435631, 12408864, 12351676, 15225548

Reaction 10: SETD8 methylates lysine-21 of histone H4
Monomethylation of lysine-21 of histone H4 (H4K20) is performed by SETD8 (KMT5A) (Yin et al. 2005). Trimethylation, performed by SUV420H1 and SUV420H2 and possibly SMYD3 (Foreman et al. 2011), is associated with heterochromatin formation and gene repression (Schotta et al. 2004).
Inputs: HIST1H4 (H4C1) + SAM
Outputs: MeK21-HIST1H4 (H4C1) + SAH
Compartment: nucleoplasm
Catalyst: SET8 (KMT5A), histone H4 methyltransferase activity
Where:
  MeK21-HIST1H4 (H4C1): with N6-methyl-L-lysine at 21
References, PMID: 15145825, 15964846, 21779408

Reaction 11: SUV420H1, SUV420H2, (SMYD3) methylate Me2K21-histone H4
The di- and tri-methylation of lysine-21 of histone H4 (H4K20) are performed by SUV420H1 (KMT5B), SUV420H2 (KMT5C) and possibly SMYD3 (KMT3E) (Foreman et al. 2011). Trimethylation is associated with heterochromatin formation and gene repression (Schotta et al. 2004). Monomethylation is performed by SETD8 (KMT5A) (Yin et al. 2005).
Inputs: MeK21-HIST1H4 (H4C1) + SAM
Outputs: Me2K21-HIST1H4 (H4C1) + SAH
Compartment: nucleoplasm
Catalyst: SUV420H1,SUV420H2,(SMYD3), histone H4 methyltransferase activity
Where:
  Me2K21-HIST1H4 (H4C1): with N6,N6-dimethyl-L-lysine at 21
  SUV420H1,SUV420H2,(SMYD3) = any of KMT5B, KMT5C, SMYD3
References, PMID: 15145825, 15964846, 21779408

Reaction 12: SUV420H1, SUV420H2, (SMYD3) methylate Me2K21-histone H4
The di- and tri-methylation of lysine-21 of histone H4 (H4K20) are performed by SUV420H1 (KMT5B), SUV420H2 (KMT5C) and possibly SMYD3 (KMT3E) (Foreman et al. 2011). Trimethylation is associated with heterochromatin formation and gene repression (Schotta et al. 2004). Monomethylation is performed by SETD8 (KMT5A) (Yin et al. 2005).
Inputs: Me2K21-HIST1H4 (H4C1) + SAM
Outputs: Me3K21-HIST1H4 (H4C1) + SAH
Compartment: nucleoplasm
Catalyst: SUV420H1,SUV420H2,(SMYD3), histone H4 methyltransferase activity
Where:
  Me3K21-HIST1H4 (H4C1): with N6,N6,N6-trimethyl-L-lysine at 21
References, PMID: 15145825, 15964846, 21779408

Reaction 13: DOT1L methylates lysine-80 of histone H3
DOT1L is capable of catalyzing mono-, di-, and trimethylation in a nonprocessive manner (Min et al. 2003, Frederiks et al. 2008). It appear to be solely responsible for H3K79 methylation, since knockout of Dot1 in yeast, flies and mice results in complete loss of H3K79 methylation (van Leeuwen et al. 2002, Shanower et al. 2005, Jones et al. 2008).
Inputs: SAM + Replicative histone H3
Outputs: MeK80-histone H3 + SAH
Compartment: nucleoplasm
Catalyst: DOT1L, histone H3 methyltransferase activity
Where:
  MeK80-histone H3 = any of Histone H3a (H3C1) {N6-methyl-L-lysine at 80}, MeK80-HIST2H3A (H3C15)
  MeK80-HIST2H3A (H3C15): with N6-methyl-L-lysine at 80
References, PMID: 12086673, 18511943, 18787701, 12628190, 12123582, 15371351

Reaction 14: DOT1L methylates methyl-lysine-80 of histone H3
DOT1L is capable of catalyzing the mono-, di-, and trimethylation of histone H3 in a nonprocessive manner (Min et al. 2003, Frederiks et al. 2008). It appear to be solely responsible for H3K79 methylation, since knockout of Dot1 in yeast, flies and mice results in complete loss of H3K79 methylation (van Leeuwen et al. 2002, Shanower et al. 2005, Jones et al. 2008).
Inputs: MeK80-histone H3 + SAM
Outputs: SAH + Me2K80-histone H3
Compartment: nucleoplasm
Catalyst: DOT1L, histone H3 methyltransferase activity
Where:
  Me2K80-histone H3 = any of Me2K80-HIST1H3A (H3C1), Me2K80-HIST2H3A (H3C15)
  Me2K80-HIST1H3A (H3C1): with N6,N6-dimethyl-L-lysine at 80
  Me2K80-HIST2H3A (H3C15): with N6,N6-dimethyl-L-lysine at 80
References, PMID: 12086673, 18511943, 18787701, 12628190, 12123582, 15371351

Reaction 15: DOT1L (KMT4) methylates Me2K80-histone H3 (H3K79)
DOT1L is responsible for the mono-, di-, and trimethylation of histone H3 in a nonprocessive manner (Min et al. 2003, Frederiks et al. 2008). It appear to be solely responsible for H3K79 methylation, since knockout of Dot1 in yeast, flies and mice results in complete loss of H3K79 methylation (van Leeuwen et al. 2002, Shanower et al. 2005, Jones et al. 2008).
Inputs: SAM + Me2K80-histone H3
Outputs: SAH + Me3K80-histone H3
Compartment: nucleoplasm
Catalyst: DOT1L, histone H3 methyltransferase activity
Where:
  Me3K80-histone H3 = any of Me3K80-HIST1H3A (H3C1), Me3K80-HIST2H3A (H3C15)
  Me3K80-HIST1H3A (H3C1): with N6,N6,N6-trimethyl-L-lysine at 80
  Me3K80-HIST2H3A (H3C15): with N6,N6,N6-trimethyl-L-lysine at 80
References, PMID: 12086673, 18511943, 18787701, 12628190, 12123582, 15371351

Reaction 16: WHSC1 methylates lysine-28 of histone H3
WHSC1 (KMT3G, MMSET) is able to mono-, di- and trimethylate lysine-28 (Kim et al. 2008).
Inputs: SAM + Replicative histone H3
Outputs: MeK28-histone H3 + SAH
Compartment: nucleoplasm
Catalyst: WHSC1, WHSC1L1, histone H3 methyltransferase activity
Where:
  WHSC1, WHSC1L1 = any of NSD2, NSD3
References, PMID: 18172012

Reaction 17: WHSC1L1 methylates MeK28-histone H3
WHSC1 (MMSET, KMT3G) is able to mono-, di- and trimethylate lysine-28 (Kim et al. 2008). WHSC1L1 (KMT3F, WHISTLE) can di-, and tri-methylate lysine-28 of histone H3 (H3K27) if it has been previously monomethylated at this residue (Kim et al. 2006).
Inputs: MeK28-histone H3 + SAM
Outputs: Me2K28-histone H3 + SAH
Compartment: nucleoplasm
Catalyst: WHSC1, WHSC1L1, histone H3 methyltransferase activity
Where:
  Me2K28-histone H3 = any of Me2K28-HIST1H3A (H3C1), Me2K28-HIST2H3A (H3C15)
  Me2K28-HIST1H3A (H3C1): with N6,N6-dimethyl-L-lysine at 28
  Me2K28-HIST2H3A (H3C15): with N6,N6-dimethyl-L-lysine at 28
References, PMID: 16682010, 18172012

Reaction 18: WHSC1L1 methylates Me2K28-histone H3
WHSC1 (MMSET, KMT3G) is able to mono-, di- and trimethylate lysine-28 (Kim et al. 2008). WHSC1L1 (KMT3F, WHISTLE) can di- and tri-methylate lysine-28 of histone H3 (H3K27) if it has been previously methylated at this residue (Kim et al. 2006).
Inputs: Me2K28-histone H3 + SAM
Outputs: SAH + Me3K28-histone H3
Compartment: nucleoplasm
Catalyst: WHSC1, WHSC1L1, histone H3 methyltransferase activity
Where:
  Me3K28-histone H3 = any of H3K27Me3 (H3C1), Me3K28-HIST2H3A (H3C15)
  H3K27Me3 (H3C1): with N6,N6,N6-trimethyl-L-lysine at 28
  Me3K28-HIST2H3A (H3C15): with N6,N6,N6-trimethyl-L-lysine at 28
References, PMID: 16682010, 18172012

Reaction 19: ATF7IP binds SETDB1
SETDB1 (ESET, KMT1E) is one of several protein lysine methyltransferases which selectively methylate lysine-10 of the amino terminus of histone H3 (H3K9) (Rea et al. 2000). It is most effective when complexed with ATF7IP (MCAF, hAM) (Wang et al. 2003).
Inputs: SETDB1 + ATF7IP
Outputs: ATF7IP:SETDB1
Compartment: nucleoplasm
Where:
  ATF7IP:SETDB1 = complex of SETDB1, ATF7IP
References, PMID: 14536086, 10949293

Reaction 20: SUV39H1, SUV39H2, SETDB1, SETDB2 methylate Me2K10-histone H3
SUV39H1 (KMT1A) and SUV39H2 (KMT1B) and SETDB2 (KMT1F) selectively methylate lysine-10 of histone H3 (H3K9) (Rea et al. 2000, Rice et al. 2003, Falandry et al. 2010). Their predominant activity is conversion of dimethylated H3K9 to trimethylated H3K9 (Peters et al. 2003, Rice et al. 2003, Chin et al. 2006). SETDB1 (ESET, KMT1E) also predominantly methylates dimethylated H3K9 (Schultz et al. 2002), most effectively when complexed with ATF7IP (MCAF, hAM) (Wang et al. 2003).
Inputs: SAM + Me2K10-histone H3
Outputs: SAH + Me3K10-histone H3
Compartment: nucleoplasm
Catalyst: SUV39H1, SUV39H2, SETDB1, SETDB2, histone H3 methyltransferase activity
Activators (+): ATF7IP:SETDB1
Where:
  Me3K10-histone H3 = any of Me3K10-HIST1H3A (H3C1), Me3K10-HIST2H3A (H3C15)
  Me3K10-HIST1H3A (H3C1): with N6,N6,N6-trimethyl-L-lysine at 10
  Me3K10-HIST2H3A (H3C15): with N6,N6,N6-trimethyl-L-lysine at 10
  SUV39H1, SUV39H2, SETDB1, SETDB2 = any of SUV39H1, SUV39H2, SETD1B, SETDB2
References, PMID: 16519522, 10949293, 14690610, 14536086, 14690609, 20404330, 11959841

Reaction 21: MECOM, PRDM16 methylate lysine-10 of replicative histone H3
MECOM (KMT8E, PRDM3) and PRDM16 (KMT8F) are histone 3 lysine-10 (H3K9) methyltransferases responsible for cytoplasmic H3K9 mono-methylation.
Inputs: Histone H3 + SAM
Outputs: MeK10-histone H3 + SAH
Compartment: cytosol
Catalyst: PRDM16, MECOM, histone H3 methyltransferase activity
Where:
  Histone H3 = any of HIST2H3A (H3C15), HIST1H3A (H3C1)
  MeK10-histone H3 = any of MeK-10-HIST1H3A (H3C1), MeK10-HIST2H3A (H3C15)
  MeK-10-HIST1H3A (H3C1): with N6-methyl-L-lysine at 10
  MeK10-HIST2H3A (H3C15): with N6-methyl-L-lysine at 10
  PRDM16, MECOM = any of PRDM16, MECOM
References, PMID: 22939622

Reaction 22: SETD6 methylates RELA in the NFkB complex
SET domain containing 6 (SETD6) is an N-lysine methyltransferase that monomethylates the RelA subunit of nuclear factor kappa B (NF-kB) at Lys-310 (Levy et al. 2011, Chang et al. 2011).
Inputs: SAM + NFkB Complex
Outputs: SAH + NFkB Complex with MeK310-RELA
Compartment: nucleoplasm
Catalyst: SETD6, protein-lysine N-methyltransferase activity (EC 2.1.1)
Where:
  NFkB Complex = complex of RELA, NFKB1, NFKB2
  NFKB1, NFKB2 = any of NFkB1 p50, NFkB2 p52
  NFkB Complex with MeK310-RELA = complex of MeK310-RELA, NFKB1, NFKB2
  MeK310-RELA: with N6-methyl-L-lysine at 310
References, PMID: 21515635, 21131967

Genes (46): AEBP2, ASH1L, ASH2L, ATF7IP, DOT1L, DPY30, EED, EHMT1, EHMT2, EZH2, H3C1, H3C15, H4C1, KMT2A, KMT2B, KMT2C, KMT2D, KMT5A, KMT5B, KMT5C, MECOM, NFKB1, NFKB2, NSD1, NSD2, NSD3, PRDM16, PRDM9, RBBP4, RBBP5, RBBP7, RELA, SETD1A, SETD1B, SETD2, SETD3, SETD6, SETD7, SETDB1, SETDB2, SMYD2, SMYD3, SUV39H1, SUV39H2, SUZ12, WDR5